3-Oxo-OPC4-CoA (cpd15054) in ModelSEED biochemistry

formula C35H50N7O19P3S, charge -4, mass 998.0; SMILES CC/C=C\C[C@@H]1C(=O)CC[C@@H]1CC(=O)CC(=O)SCCNC(=O)CCNC(=O)[C@H](O)C(C)(C)COP(=O)([O-])OP(=O)([O-])OC[C@H]1O[C@@H](n2cnc3c(N)ncnc32)[C@H](O)[C@@H]1OP(=O)([O-])[O-]; InChIKey QGJLCXXJEFRWHP-JQUKJZMASA-J

KEGG C16338

Formed in:
- NAD + 3-Hydroxy-OPC4-CoA <=> NADH + H+ + 3-Oxo-OPC4-CoA (rxn07688, EC 1.1.1.211, 1.1.1.35)
- Acetyl-CoA + (+)-7-Isojasmonic acid CoA <=> CoA + 3-Oxo-OPC4-CoA (rxn07689, EC 2.3.1.16)